Ptprj: innate immunity interactions
Curated in InnateDB. Organism: Mus musculus.

Ptprj interacts with Irf8 (physical association; Ptprj dna). chromatin immunoprecipitation array, macrophage, ascites, PMID 21731497
Tal1 interacts with Ptprj (physical association; Ptprj dna). chromatin immunoprecipitation assay, hematopoietic progenitor cell, hematopoietic cell line, PMID 19346495